A biochemical reaction

[Equation]
Carnitine + NAD+ <=> 3-Dehydrocarnitine + NADH + H+

[Compounds]
  NAD+ (C00003, C21H28N7O14P2)
  NADH (C00004, C21H29N7O14P2)
  H+ (C00080, H)
  Carnitine (C00487, C7H16NO3)
  3-Dehydrocarnitine (C02636, C7H14NO3)

[Substrate-product pairs]
  NAD+ / NADH (RC00001)
  Carnitine / 3-Dehydrocarnitine (RC00029)

Name of this reaction: carnitine:NAD+ 3-oxidoreductase
KEGG reaction R02395

[Enzymes]
  carnitine 3-dehydrogenase (EC 1.1.1.108)

[Comment]
  Ref:1. Eur J Biochem 1968;6:196-201

[Cross-references]
  RHEA: 19268
